# Prostate carcinoma
Organism: Homo sapiens
Source: UniProt tissue, tissue

Members (6):
AFAP1, BAX, ENPP2, IL11RA, PDGFD, TMEFF2